Organism: Jannaschia sp. (strain CCS1)

Sub-pathway: L-seryl-tRNA(Sec) from L-serine and tRNA(Sec)
Step 1 of 1: Serine--tRNA ligase, gene serS (Jann_1070), UniProt Q28TH5, EC 6.1.1.11
  tRNA(Ser) + L-serine + ATP = L-seryl-tRNA(Ser) + AMP + diphosphate + H(+) [RHEA:12292]
  tRNA(Sec) + L-serine + ATP = L-seryl-tRNA(Sec) + AMP + diphosphate + H(+) [RHEA:42580]
  Location: Cytoplasm
  Function: Catalyzes the attachment of serine to tRNA(Ser). Is also able to aminoacylate tRNA(Sec) with serine, to form the misacylated tRNA L-seryl-tRNA(Sec), which will be further converted into selenocysteinyl-tRNA(Sec).
  Evidence for the pathway: by sequence model

Pathway: selenocysteinyl-tRNA(Sec) biosynthesis (aminoacyl-trna biosynthesis) in Jannaschia sp. (strain CCS1).
